A biochemical reaction

Equation:
S-Adenosyl-L-methionine + dTDP-4-amino-2,4-dideoxy-beta-L-xylose <=> S-Adenosyl-L-homocysteine + dTDP-4-methylamino-2,4-dideoxy-beta-L-xylose

Compounds:
* S-Adenosyl-L-methionine (C00019, C15H22N6O5S)
* S-Adenosyl-L-homocysteine (C00021, C14H20N6O5S)
* dTDP-4-amino-2,4-dideoxy-beta-L-xylose (C21354, C15H25N3O13P2)
* dTDP-4-methylamino-2,4-dideoxy-beta-L-xylose (C21355, C16H27N3O13P2)

Substrate-product pairs:
* dTDP-4-amino-2,4-dideoxy-beta-L-xylose / dTDP-4-methylamino-2,4-dideoxy-beta-L-xylose (RC02262)

Pathways:
* Polyketide sugar unit biosynthesis (map00523)
* Biosynthesis of secondary metabolites (map01110)

The reaction described above: S-adenosyl-L-methionine:dTDP-4-amino-2,4-dideoxy-beta-L-xylose N-methyltransferase
KEGG reaction R11476

Enzymes:
* (EC 2.1.1.-)

Orthologs:
* dTDP-4-amino-2,4-dideoxy-beta-L-xylose N-methyltransferase (calS10, atmS10, K21335)

Comment:
* deduced reaction
